Histone H2A type 1-C (gene HIST1H2AC, UniProt Q93077, HMDBP01936, locus 6p21.3); also called Histone H2A/l

Organism: Homo sapiens
Location: Nucleus; Chromosome
General function: Involved in DNA binding
Specific function: Core component of nucleosome. Nucleosomes wrap and compact DNA into chromatin, limiting DNA accessibility to the cellular machineries which require DNA as a template. Histones thereby play a central role in transcription regulation, DNA repair, DNA replication and chromosomal stability. DNA accessibility is regulated via a complex set of post-translational modifications of histones, also called histone code, and nucleosome remodeling
Domains: Histone (PF00125)

Associated metabolites:
Calcium

Gene Ontology:
Component: protein-dna complex; nucleosome; macromolecular complex; organelle; membrane-bounded organelle; intracellular membrane-bounded organelle; nucleus
Function: nucleic acid binding; dna binding; binding
Process: cellular process; cellular component organization at cellular level; organelle organization; chromosome organization; chromatin organization; nucleosome assembly; nucleosome organization

References:
PMID 14702039, PMID 19203578, PMID 15010469, PMID 9149941, PMID 18001824, PMID 18001825, PMID 19203579, PMID 12408966, PMID 9119399, PMID 15078818, PMID 15386022, PMID 15823041, PMID 16359901, PMID 16702407, PMID 16457589, PMID 16319397